Selenohomocysteine
KEGG compound C05698

## Properties
Formula: C4H9NO2Se
Exact mass: 182.9799
Mol weight: 182.09

## Reactions
L-Selenomethionine <=> Selenohomocysteine + Activated methyl group (R04774)
L-Selenocystathionine + H2O <=> Selenohomocysteine + Ammonia + Pyruvate (R04941, EC 4.4.1.13)
L-Serine + Selenohomocysteine <=> L-Selenocystathionine + H2O (R04942, EC 4.2.1.22)
2 Selenohomocysteine <=> Selenohomocystine (R04943)
Selenohomocysteine + 5-Methyltetrahydropteroyltri-L-glutamate <=> L-Selenomethionine + Tetrahydropteroyltri-L-glutamate (R09365, EC 2.1.1.13, 2.1.1.14)

## Pathways
Selenocompound metabolism (map00450)
Metabolic pathways (map01100)

## Cross-references
PubChem: 8005
ChEBI: 9096
J-GLOBAL: J1.427.504E
